NAD salvage 6 (mouse)
Organism: Mus musculus
Type: Gene Ontology causal activity model
Gene products: Nadsyn1, Naprt, Nmnat2, Slc22a13, Slc5a8

Activities:
1. nicotinate transmembrane transporter activity, enabled by Slc22a13 [direct assay: PMID 35144162]
   ends in: cytosol [PMID 35144162]
   occurs in: plasma membrane [PMID 35144162]
   output: nicotinate
   part of: NAD+ biosynthetic process via the salvage pathway
   primary input: nicotinate
   starts from: extracellular region [PMID 35144162]
2. nicotinate transmembrane transporter activity, enabled by Slc5a8 [direct assay: PMID 15651982]
   nicotinate + sodium(1+) => nicotinate [PMID 15651982]
   ends in: cytosol [PMID 15651982]
   occurs in: apical plasma membrane [PMID 17245649]
   part of: NAD+ biosynthetic process via the salvage pathway
   starts from: extracellular region [PMID 15651982]
3. nicotinate phosphoribosyltransferase activity, enabled by Naprt [direct assay: PMID 25223558]
   5-O-phosphonato-alpha-D-ribofuranosyl diphosphate(5-) + hydron + nicotinate => diphosphate(3-) + nicotinate D-ribonucleotide(2-)
   occurs in: cytosol [PMID 25223558]
   part of: NAD+ biosynthetic process via the salvage pathway [PMID 34799586]
4. nicotinate-nucleotide adenylyltransferase activity, enabled by Nmnat2 (located in transport vesicle) [mutant phenotype: PMID 30909324]
   ATP(4-) + nicotinate D-ribonucleotide(2-) => diphosphate(3-) + deamido-NAD zwitterion
   occurs in: cytosol [PMID 30909324]
   part of: NAD+ biosynthetic process via the salvage pathway [PMID 30909324]
5. NAD+ synthase (glutamine-hydrolyzing) activity, enabled by Nadsyn1 [mutant phenotype: PMID 38357931]
   water + deamido-NAD(+) + ATP(4-) + L-glutamine zwitterion + deamido-NAD zwitterion => L-glutamate(1-) + diphosphate(3-) + adenosine 5'-monophosphate(2-) + NAD(1-)
   occurs in: cytosol [PMID 38239078]
   part of: NAD+ biosynthetic process via the salvage pathway [PMID 38357931]